Gfi1b: innate immunity interactions
Curated in InnateDB. Organism: Mus musculus.

- Gfi1b interacts with Tal1 (physical association; Gfi1b dna). chromatin immunoprecipitation assay, hematopoietic progenitor cell, hematopoietic cell line, PMID 19346495